Smoothened-Dependent and -Independent Hedgehog Signaling Pathway in Tumorigenesis
The Role of Smoothened-Dependent and -Independent Hedgehog Signaling Pathway in Tumorigenesis. Jian Yi Chai, et al. Biomedicines. 2021 Sep;9(9):1188. PMC8466551, F1

(A) The repression of Smoothened (SMO) by the Patched (PTCH) receptor in the absence of hedgehog (Hh) ligands promotes the interaction of Suppressor of Fused (SUFU) and glioma-associated oncogene homolog (GLI). G-protein coupled receptor 61 (GPR161) translocates to the primary cilium, which triggers high levels of cyclic adenosine monophosphate (CAMP). Elevated ciliary levels of CAMP maintain high levels of protein kinase A (PKA) activity, which phosphorylate GLI at P1-6 clusters. Consequently, phosphorylation of GLI by PKA prime its phosphorylation by casein kinase I (CKI) and glycogen synthase kinase 3 beta (GSK3β) further. Phosphorylated GLI is recognized by the β-TrCP, promoting its ubiquitination and partial proteasomal processing into a repressor. GLI repressor (GLIR) then translocates into the nucleus to repress target gene transcription. (B) The binding of the Hh ligand to the PTCH receptor alleviates its repression of SMO, allowing SMO translocation to the primary cilium. Activated SMO inhibits SUFU, allowing the dissociation of GLI from SUFU. Additionally, Gpr161 is removed from the primary cilium, causing low CAMP levels and PKA activity. The release of GLI from SUFU and low PKA activity results in the dephosphorylation of GLI, preventing its proteasomal processing into a repressor. Full-length GLI or GLI activator (GLIA) then translocates into the nucleus to transcribe target genes. Red upward triangle-headed arrow: upregulation; green downward triangle-headed arrow: downregulation; dotted black triangle-headed arrow: inactivation; bar-headed arrow: inhibition; dotted bar-headed arrow: loss of inhibition.

Automatic matches of the figure's words to Homo sapiens gene names (unchecked): SMO, GPR161, SUFU, GSK3B
